probable carbohydrate kinase (PA3024)

Organism: Pseudomonas aeruginosa PAO1
Location: Cytoplasmic
General function: carbohydrate metabolic process
Specific function: phosphotransferase activity, alcohol group as acceptor